Biosynthesis of steroids in Plasmodium falciparum 3D7
Subsystem of iAM_Pf480, a genome-scale metabolic model of Plasmodium falciparum 3D7. It holds 6 reactions and 5 genes.
The model file names no subsystems; reactions are grouped by the subsystem or pathway that their identifiers have in BiGG, VMH, KEGG or MetaCyc, so a group may be only a fragment of its pathway.

1. Dimethylallyl-diphosphate synthase, EC 1.17.1.2
   1-hydroxy-2-methyl-2-(E)-butenyl 4-diphosphate + H+ + NADPH -> Dimethylallyl diphosphate + H2O + NADP+  (chloroplast)
   Genes: LytB [PF3D7_0104400]

2. 4-(cytidine 5'-diphospho)-2-C-methyl-D-erythritol kinase, EC 2.7.1.148
   4-(cytidine 5'-diphospho)-2-C-methyl-D-erythritol + ATP -> 2-phospho-4-(cytidine 5'-diphospho)-2-C-methyl-D-erythritol + ADP + H+  (chloroplast)
   Genes: IspE [PF3D7_0503100]

3. 2-C-methyl-D-erythritol 2,4-cyclodiphosphate synthase, EC 4.6.1.12
   2-phospho-4-(cytidine 5'-diphospho)-2-C-methyl-D-erythritol -> 2-C-methyl-D-erythritol 2,4-cyclodiphosphate + CMP  (chloroplast)
   Genes: IspF [PF3D7_0209300]

4. 1-deoxy-D-xylulose-5-phosphate synthase, EC 2.2.1.7
   Glyceraldehyde 3-phosphate + H+ + Pyruvate -> CO2 + 1-deoxy-D-xylulose 5-phosphate  (chloroplast)
   Genes: DXS [PF3D7_1337200]

5. 1-deoxy-D-xylulose-5-phosphate reductoisomerase, EC 1.1.1.267
   1-deoxy-D-xylulose 5-phosphate + H+ + NADPH -> 2-C-methyl-D-erythritol 4-phosphate + NADP+  (chloroplast)
   Genes: DXR [PF3D7_1467300]

6. Isopentenyl-diphosphate synthase, EC 1.17.1.2
   1-hydroxy-2-methyl-2-(E)-butenyl 4-diphosphate + H+ + NADPH -> H2O + Isopentenyl diphosphate + NADP+  (chloroplast)
   Genes: LytB [PF3D7_0104400]